MNXR157992: reaction in the MetaNetX namespace

Reaction: (S)-Hydroxyhexanoyl-CoA + NAD(+) = 3-Oxohexanoyl-CoA|3-Ketohexanoyl-CoA + NADH
Not balanced or not checked.
Compounds:
- (S)-Hydroxyhexanoyl-CoA (MNXM1093087; biggM:h3excoa)
- NAD(+) (MNXM8; chebi:57540), C21H26N7O14P2, charge -1, SMILES NC(=O)C1=CC=C[N+]([C@@H]2O[C@H](COP(=O)([O-])OP(=O)([O-])OC[C@H]3O[C@@H](N4C=NC5=C4N=CN=C5N)[C@H](O)[C@@H]3O)[C@@H](O)[C@H]2O)=C1
- 3-Oxohexanoyl-CoA|3-Ketohexanoyl-CoA (MNXM1093500; biggM:oxo3hexcoa)
- NADH (MNXM10; chebi:57945), C21H27N7O14P2, charge -2, SMILES NC(=O)C1=CN([C@@H]2O[C@H](COP(=O)([O-])OP(=O)([O-])OC[C@H]3O[C@@H](N4C=NC5=C4N=CN=C5N)[C@H](O)[C@@H]3O)[C@@H](O)[C@H]2O)C=CC1

The same reaction in each source database:
- BiGG H3EXR: 4 H+ + Nicotinamide adenine dinucleotide - reduced + 3-Oxohexanoyl-CoA|3-Ketohexanoyl-CoA = Nicotinamide adenine dinucleotide + (S)-Hydroxyhexanoyl-CoA
